microRNA: hsa-miR-3064-5p
Species: Homo sapiens
Database: DIANA-TarBase

Experimentally supported targets (18):
- DDX3X (DEAD-box helicase 3 X-linked)
- DUSP7 (dual specificity phosphatase 7)
- FAT2 (FAT atypical cadherin 2)
- HECTD1 (HECT domain E3 ubiquitin protein ligase 1)
- HIVEP1 (HIVEP zinc finger 1)
- JADE2 (jade family PHD finger 2)
- MSL2 (MSL complex subunit 2)
- MYO1G (myosin IG)
- NHLRC3 (NHL repeat containing 3)
- OAS2 (2'-5'-oligoadenylate synthetase 2)
- PDCD1LG2 (programmed cell death 1 ligand 2)
- PIK3R5 (phosphoinositide-3-kinase regulatory subunit 5)
- POC1B-GALNT4 (POC1B-GALNT4 readthrough)
- POLR2F (RNA polymerase II, I and III subunit F)
- STRA8 (stimulated by retinoic acid 8)
- TAF1 (TATA-box binding protein associated factor 1)
- ULK2 (unc-51 like autophagy activating kinase 2)
- ZBTB34 (zinc finger and BTB domain containing 34)
